MNXR154886: Biomass: protein

Reaction: Protein component of biomass + 18.0398 GDP + 0.0899 a tRNACys + 9.0199 ADP + 0.502 a tRNAGln + 0.7662 a tRNAAla + 0.6663 a tRNAGly + 0.3658 tRNAAsn + 0.463 a tRNAPro + 0.2633 a tRNATyr + 0.4548 a tRNAArg + 0.4539 tRNAasp + 0.3622 a tRNAPhe + 0.1398 a tRNATrp + 0.1679 a tRNAHis + 0.5665 a tRNAIle + 1.0294 a tRNALeu + 0.3777 a tRNALys + 0.177 elongator tRNAMet + 0.4957 a tRNAThr + 0.6082 a tRNAVal + 0.5465 a tRNAglu + 0.5238 a tRNAser + 27.0597 phosphate = BIOMASS + 18.0398 GTP + 9.0199 ATP + 0.0899 L-Cysteinyl-tRNA(Cys) + 0.4539 L-Aspartyl-tRNA(Asp) + 0.5465 L-Glutamyl-tRNA(Glu) + 0.463 L-Prolyl-tRNA(Pro) + 1.0294 L-Leucyl-tRNA(Leu) + 0.3658 L-Asparaginyl-tRNA(Asn) + 0.6663 Glycyl-tRNA(Gly) + 0.3622 L-Phenylalanyl-tRNA(Phe) + 0.1398 L-Tryptophanyl-tRNA(Trp) + 0.502 L-Glutaminyl-tRNA(Gln) + 0.7662 L-Alanyl-tRNA(Ala) + 0.2633 L-Tyrosyl-tRNA(Tyr) + 0.1679 L-Histidyl-tRNA(His) + 0.5665 L-Isoleucyl-tRNA(Ile) + 0.4548 L-Arginyl-tRNA(Arg) + 0.4957 L-Threonyl-tRNA(Thr) + 0.3777 L-Lysine-tRNA (Lys) + 0.6082 L-Valyl-tRNA(Val) + 0.177 L-Methionyl-tRNA (Met) + 0.5238 L-Seryl-tRNA(Ser) + 27.0597 H2O
Not balanced or not checked.
Compounds:
- Protein component of biomass (MNXM1092619; biggM:bm_pro)
- GDP (MNXM1103285; chebi:58189), C10H12N5O11P2, charge -3, SMILES NC1=NC2=C(N=CN2[C@@H]2O[C@H](COP(=O)([O-])OP(=O)([O-])[O-])[C@@H](O)[C@H]2O)C(=O)N1
- a tRNACys (MNXM162355; metacycM:CYS-tRNAs), C28H34N11O21P3*, charge -3, SMILES [*]OP(=O)([O-])OC[C@H]1O[C@@H](N2C=CC(N)=NC2=O)[C@H](O)[C@@H]1OP(=O)([O-])OC[C@H]1O[C@@H](N2C=CC(N)=NC2=O)[C@H](O)[C@@H]1OP(=O)([O-])OC[C@H]1O[C@@H](N2C=NC3=C(N)N=CN=C32)[C@H](O)[C@@H]1O
- ADP (MNXM40333; chebi:456216), C10H12N5O10P2, charge -3, SMILES NC1=NC=NC2=C1N=CN2[C@@H]1O[C@H](COP(=O)([O-])OP(=O)([O-])[O-])[C@@H](O)[C@H]1O
- a tRNAGln (MNXM71; metacycM:GLN-tRNAs), C28H34N11O21P3*, charge -3, SMILES [*]OP(=O)([O-])OC[C@H]1O[C@@H](N2C=CC(N)=NC2=O)[C@H](O)[C@@H]1OP(=O)([O-])OC[C@H]1O[C@@H](N2C=CC(N)=NC2=O)[C@H](O)[C@@H]1OP(=O)([O-])OC[C@H]1O[C@@H](N2C=NC3=C(N)N=CN=C32)[C@H](O)[C@@H]1O
- a tRNAAla (MNXM89576; metacycM:ALA-tRNAs), C28H34N11O21P3*, charge -3, SMILES [*]OP(=O)([O-])OC[C@H]1O[C@@H](N2C=CC(N)=NC2=O)[C@H](O)[C@@H]1OP(=O)([O-])OC[C@H]1O[C@@H](N2C=CC(N)=NC2=O)[C@H](O)[C@@H]1OP(=O)([O-])OC[C@H]1O[C@@H](N2C=NC3=C(N)N=CN=C32)[C@H](O)[C@@H]1O
- a tRNAGly (MNXM90340; metacycM:GLY-tRNAs), C28H34N11O21P3*, charge -3, SMILES [*]OP(=O)([O-])OC[C@H]1O[C@@H](N2C=CC(N)=NC2=O)[C@H](O)[C@@H]1OP(=O)([O-])OC[C@H]1O[C@@H](N2C=CC(N)=NC2=O)[C@H](O)[C@@H]1OP(=O)([O-])OC[C@H]1O[C@@H](N2C=NC3=C(N)N=CN=C32)[C@H](O)[C@@H]1O
- tRNAAsn (MNXM90665; metacycM:ASN-tRNAs), C28H34N11O21P3*, charge -3, SMILES [*]OP(=O)([O-])OC[C@H]1O[C@@H](N2C=CC(N)=NC2=O)[C@H](O)[C@@H]1OP(=O)([O-])OC[C@H]1O[C@@H](N2C=CC(N)=NC2=O)[C@H](O)[C@@H]1OP(=O)([O-])OC[C@H]1O[C@@H](N2C=NC3=C(N)N=CN=C32)[C@H](O)[C@@H]1O
- a tRNAPro (MNXM90667; metacycM:PRO-tRNAs), C28H34N11O21P3*, charge -3, SMILES [*]OP(=O)([O-])OC[C@H]1O[C@@H](N2C=CC(N)=NC2=O)[C@H](O)[C@@H]1OP(=O)([O-])OC[C@H]1O[C@@H](N2C=CC(N)=NC2=O)[C@H](O)[C@@H]1OP(=O)([O-])OC[C@H]1O[C@@H](N2C=NC3=C(N)N=CN=C32)[C@H](O)[C@@H]1O
- a tRNATyr (MNXM90668; metacycM:TYR-tRNAs), C28H34N11O21P3*, charge -3, SMILES [*]OP(=O)([O-])OC[C@H]1O[C@@H](N2C=CC(N)=NC2=O)[C@H](O)[C@@H]1OP(=O)([O-])OC[C@H]1O[C@@H](N2C=CC(N)=NC2=O)[C@H](O)[C@@H]1OP(=O)([O-])OC[C@H]1O[C@@H](N2C=NC3=C(N)N=CN=C32)[C@H](O)[C@@H]1O
- a tRNAArg (MNXM90751; metacycM:ARG-tRNAs), C28H34N11O21P3*, charge -3, SMILES [*]OP(=O)([O-])OC[C@H]1O[C@@H](N2C=CC(N)=NC2=O)[C@H](O)[C@@H]1OP(=O)([O-])OC[C@H]1O[C@@H](N2C=CC(N)=NC2=O)[C@H](O)[C@@H]1OP(=O)([O-])OC[C@H]1O[C@@H](N2C=NC3=C(N)N=CN=C32)[C@H](O)[C@@H]1O
- tRNAasp (MNXM90752; metacycM:ASP-tRNAs), C28H34N11O21P3*, charge -3, SMILES [*]OP(=O)([O-])OC[C@H]1O[C@@H](N2C=CC(N)=NC2=O)[C@H](O)[C@@H]1OP(=O)([O-])OC[C@H]1O[C@@H](N2C=CC(N)=NC2=O)[C@H](O)[C@@H]1OP(=O)([O-])OC[C@H]1O[C@@H](N2C=NC3=C(N)N=CN=C32)[C@H](O)[C@@H]1O
- a tRNAPhe (MNXM90753; metacycM:PHE-tRNAs), C28H34N11O21P3*, charge -3, SMILES [*]OP(=O)([O-])OC[C@H]1O[C@@H](N2C=CC(N)=NC2=O)[C@H](O)[C@@H]1OP(=O)([O-])OC[C@H]1O[C@@H](N2C=CC(N)=NC2=O)[C@H](O)[C@@H]1OP(=O)([O-])OC[C@H]1O[C@@H](N2C=NC3=C(N)N=CN=C32)[C@H](O)[C@@H]1O
- a tRNATrp (MNXM90755; metacycM:TRP-tRNAs), C28H34N11O21P3*, charge -3, SMILES [*]OP(=O)([O-])OC[C@H]1O[C@@H](N2C=CC(N)=NC2=O)[C@H](O)[C@@H]1OP(=O)([O-])OC[C@H]1O[C@@H](N2C=CC(N)=NC2=O)[C@H](O)[C@@H]1OP(=O)([O-])OC[C@H]1O[C@@H](N2C=NC3=C(N)N=CN=C32)[C@H](O)[C@@H]1O
- a tRNAHis (MNXM90878; metacycM:HIS-tRNAs), C28H34N11O21P3*, charge -3, SMILES [*]OP(=O)([O-])OC[C@H]1O[C@@H](N2C=CC(N)=NC2=O)[C@H](O)[C@@H]1OP(=O)([O-])OC[C@H]1O[C@@H](N2C=CC(N)=NC2=O)[C@H](O)[C@@H]1OP(=O)([O-])OC[C@H]1O[C@@H](N2C=NC3=C(N)N=CN=C32)[C@H](O)[C@@H]1O
- a tRNAIle (MNXM90879; metacycM:ILE-tRNAs), C28H34N11O21P3*, charge -3, SMILES [*]OP(=O)([O-])OC[C@H]1O[C@@H](N2C=CC(N)=NC2=O)[C@H](O)[C@@H]1OP(=O)([O-])OC[C@H]1O[C@@H](N2C=CC(N)=NC2=O)[C@H](O)[C@@H]1OP(=O)([O-])OC[C@H]1O[C@@H](N2C=NC3=C(N)N=CN=C32)[C@H](O)[C@@H]1O
- a tRNALeu (MNXM90880; metacycM:LEU-tRNAs), C28H34N11O21P3*, charge -3, SMILES [*]OP(=O)([O-])OC[C@H]1O[C@@H](N2C=CC(N)=NC2=O)[C@H](O)[C@@H]1OP(=O)([O-])OC[C@H]1O[C@@H](N2C=CC(N)=NC2=O)[C@H](O)[C@@H]1OP(=O)([O-])OC[C@H]1O[C@@H](N2C=NC3=C(N)N=CN=C32)[C@H](O)[C@@H]1O
- a tRNALys (MNXM90881; metacycM:LYS-tRNAs), C28H34N11O21P3*, charge -3, SMILES [*]OP(=O)([O-])OC[C@H]1O[C@@H](N2C=CC(N)=NC2=O)[C@H](O)[C@@H]1OP(=O)([O-])OC[C@H]1O[C@@H](N2C=CC(N)=NC2=O)[C@H](O)[C@@H]1OP(=O)([O-])OC[C@H]1O[C@@H](N2C=NC3=C(N)N=CN=C32)[C@H](O)[C@@H]1O
- elongator tRNAMet (MNXM90882; metacycM:Elongation-tRNAMet), C28H34N11O21P3*, charge -3, SMILES [*]OP(=O)([O-])OC[C@H]1O[C@@H](N2C=CC(N)=NC2=O)[C@H](O)[C@@H]1OP(=O)([O-])OC[C@H]1O[C@@H](N2C=CC(N)=NC2=O)[C@H](O)[C@@H]1OP(=O)([O-])OC[C@H]1O[C@@H](N2C=NC3=C(N)N=CN=C32)[C@H](O)[C@@H]1O
- a tRNAThr (MNXM90883; metacycM:THR-tRNAs), C28H34N11O21P3*, charge -3, SMILES [*]OP(=O)([O-])OC[C@H]1O[C@@H](N2C=CC(N)=NC2=O)[C@H](O)[C@@H]1OP(=O)([O-])OC[C@H]1O[C@@H](N2C=CC(N)=NC2=O)[C@H](O)[C@@H]1OP(=O)([O-])OC[C@H]1O[C@@H](N2C=NC3=C(N)N=CN=C32)[C@H](O)[C@@H]1O
- a tRNAVal (MNXM90885; metacycM:VAL-tRNAs), C28H34N11O21P3*, charge -3, SMILES [*]OP(=O)([O-])OC[C@H]1O[C@@H](N2C=CC(N)=NC2=O)[C@H](O)[C@@H]1OP(=O)([O-])OC[C@H]1O[C@@H](N2C=CC(N)=NC2=O)[C@H](O)[C@@H]1OP(=O)([O-])OC[C@H]1O[C@@H](N2C=NC3=C(N)N=CN=C32)[C@H](O)[C@@H]1O
- a tRNAglu (MNXM90886; metacycM:GLT-tRNAs), C28H34N11O21P3*, charge -3, SMILES [*]OP(=O)([O-])OC[C@H]1O[C@@H](N2C=CC(N)=NC2=O)[C@H](O)[C@@H]1OP(=O)([O-])OC[C@H]1O[C@@H](N2C=CC(N)=NC2=O)[C@H](O)[C@@H]1OP(=O)([O-])OC[C@H]1O[C@@H](N2C=NC3=C(N)N=CN=C32)[C@H](O)[C@@H]1O
- a tRNAser (MNXM91028; metacycM:SER-tRNAs), C28H34N11O21P3*, charge -3, SMILES [*]OP(=O)([O-])OC[C@H]1O[C@@H](N2C=CC(N)=NC2=O)[C@H](O)[C@@H]1OP(=O)([O-])OC[C@H]1O[C@@H](N2C=CC(N)=NC2=O)[C@H](O)[C@@H]1OP(=O)([O-])OC[C@H]1O[C@@H](N2C=NC3=C(N)N=CN=C32)[C@H](O)[C@@H]1O
- phosphate (MNXM9; chebi:43474), HO4P, charge -2, SMILES [H]OP(=O)([O-])[O-]
- BIOMASS (BIOMASS; mnx:BIOMASS)
- GTP (MNXM1103553; chebi:37565), C10H12N5O14P3, charge -4, SMILES NC1=NC2=C(N=CN2[C@@H]2O[C@H](COP(=O)([O-])OP(=O)([O-])OP(=O)([O-])[O-])[C@@H](O)[C@H]2O)C(=O)N1
- ATP (MNXM3; chebi:30616), C10H12N5O13P3, charge -4, SMILES NC1=NC=NC2=C1N=CN2[C@@H]1O[C@H](COP(=O)([O-])OP(=O)([O-])OP(=O)([O-])[O-])[C@@H](O)[C@H]1O
- L-Cysteinyl-tRNA(Cys) (MNXM729658; biggM:cystrna), C13H17N6O4S*, charge 0, SMILES [*]CC1OC(N2C=NC3=C2N=CN=C3N)C(OC(=O)C(N)CS)C1O
- L-Aspartyl-tRNA(Asp) (MNXM730163; biggM:asptrna), C14H17N6O6*, charge 0, SMILES [*]CC1OC(N2C=NC3=C2N=CN=C3N)C(OC(=O)C([NH3+])CC(=O)[O-])C1O
- L-Glutamyl-tRNA(Glu) (MNXM731032; biggM:glutrna), C15H19N6O6*, charge 0, SMILES [*]CC1OC(N2C=NC3=C2N=CN=C3N)C(OC(=O)C([NH3+])CCC(=O)[O-])C1O
- L-Prolyl-tRNA(Pro) (MNXM732982; biggM:protrna), C15H20N6O4*, charge 1, SMILES [*]CC1OC(N2C=NC3=C2N=CN=C3N)C(OC(=O)C2CCC[NH2+]2)C1O
- L-Leucyl-tRNA(Leu) (MNXM739505; biggM:leutrna), C16H24N6O4*, charge 1, SMILES [*]CC1OC(N2C=NC3=C2N=CN=C3N)C(OC(=O)C([NH3+])CC(C)C)C1O
- L-Asparaginyl-tRNA(Asn) (MNXM741177; biggM:asntrna), C14H19N7O5*, charge 1, SMILES [*]CC1OC(N2C=NC3=C2N=CN=C3N)C(OC(=O)C([NH3+])CC(N)=O)C1O
- Glycyl-tRNA(Gly) (MNXM741182; biggM:glytrna), C12H15N6O4*, charge 0, SMILES [*]CC1OC(N2C=NC3=C2N=CN=C3N)C(OC(=O)CN)C1O
- L-Phenylalanyl-tRNA(Phe) (MNXM741195; biggM:phetrna), C19H21N6O4*, charge 0, SMILES [*]CC1OC(N2C=NC3=C2N=CN=C3N)C(OC(=O)C(N)CC2=CC=CC=C2)C1O
- L-Tryptophanyl-tRNA(Trp) (MNXM741200; biggM:trptrna), C21H22N7O4*, charge 0, SMILES [*]CC1OC(N2C=NC3=C2N=CN=C3N)C(OC(=O)C(N)CC2=CNC3=C2C=CC=C3)C1O
- L-Glutaminyl-tRNA(Gln) (MNXM741205; biggM:glntrna), C15H21N7O5*, charge 1, SMILES [*]CC1OC(N2C=NC3=C2N=CN=C3N)C(OC(=O)C([NH3+])CCC(N)=O)C1O
- L-Alanyl-tRNA(Ala) (MNXM741209; biggM:alatrna), C13H18N6O4*, charge 1, SMILES [*]CC1OC(N2C=NC3=C2N=CN=C3N)C(OC(=O)C(C)[NH3+])C1O
- L-Tyrosyl-tRNA(Tyr) (MNXM741214; biggM:tyrtrna), C19H21N6O5*, charge 0, SMILES [*]CC1OC(N2C=NC3=C2N=CN=C3N)C(OC(=O)C(N)CC2=CC=C(O)C=C2)C1O
- L-Histidyl-tRNA(His) (MNXM741219; biggM:histrna), C16H19N8O4*, charge 0, SMILES [*]CC1OC(N2C=NC3=C2N=CN=C3N)C(OC(=O)C(N)CC2=CN=CN2)C1O
- L-Isoleucyl-tRNA(Ile) (MNXM741224; biggM:iletrna), C16H24N6O4*, charge 1, SMILES [*]CC1OC(N2C=NC3=C2N=CN=C3N)C(OC(=O)C([NH3+])C(C)CC)C1O
- L-Arginyl-tRNA(Arg) (MNXM741229; biggM:argtrna), C16H26N9O4*, charge 2, SMILES [*]CC1OC(N2C=NC3=C2N=CN=C3N)C(OC(=O)C([NH3+])CCCNC(N)=[NH2+])C1O
- L-Threonyl-tRNA(Thr) (MNXM741234; biggM:thrtrna), C14H19N6O5*, charge 0, SMILES [*]CC1OC(N2C=NC3=C2N=CN=C3N)C(OC(=O)C(N)C(C)O)C1O
- L-Lysine-tRNA (Lys) (MNXM741241; biggM:lystrna), C16H26N7O4*, charge 2, SMILES [*]CC1OC(N2C=NC3=C2N=CN=C3N)C(OC(=O)C([NH3+])CCCC[NH3+])C1O
- L-Valyl-tRNA(Val) (MNXM741266; biggM:valtrna), C15H22N6O4*, charge 1, SMILES [*]CC1OC(N2C=NC3=C2N=CN=C3N)C(OC(=O)C([NH3+])C(C)C)C1O
- L-Methionyl-tRNA (Met) (MNXM741322; biggM:mettrna), C15H22N6O4S*, charge 1, SMILES [*]CC1OC(N2C=NC3=C2N=CN=C3N)C(OC(=O)C([NH3+])CCSC)C1O
- L-Seryl-tRNA(Ser) (MNXM741350; biggM:sertrna), C13H17N6O5*, charge 0, SMILES [*]CC1OC(N2C=NC3=C2N=CN=C3N)C(OC(=O)C(N)CO)C1O
- H2O (WATER; mnx:WATER), H2O, charge 0, SMILES [H]O[H]

The same reaction in each source database:
- BiGG BIOMASS_PROTEIN (Biomass: protein): 9.0199 ADP C10H12N5O10P2 + 18.0398 GDP C10H12N5O11P2 + 36.0797 H+ + 27.0597 Phosphate + 0.7662 TRNA(Ala) + 0.4548 TRNA(Arg) + 0.3658 TRNA Asn  C10H17O10PR2 + 0.4539 TRNA(Asp) + 0.0899 TRNA(Cys) + 0.502 TRNA(Gln) + 0.5465 TRNA (Glu) + 0.6663 TRNA(Gly) + 0.1679 TRNA(His) + 0.5665 TRNA(Ile) + 1.0294 TRNA(Leu) + 0.3777 TRNA(Lys) + 0.177 TRNA(Met) + 0.3622 TRNA(Phe) + 0.463 TRNA(Pro) + 0.5238 TRNA(Ser) + 0.4957 TRNA(Thr) + 0.1398 TRNA(Trp) + 0.2633 TRNA(Tyr) + 0.6082 TRNA(Val) + Protein component of biomass = BIOMASS + 0.7662 L-Alanyl-tRNA(Ala) + 0.4548 L-Arginyl-tRNA(Arg) + 0.3658 L-Asparaginyl-tRNA(Asn) + 0.4539 L-Aspartyl-tRNA(Asp) + 9.0199 ATP C10H12N5O13P3 + 0.0899 L-Cysteinyl-tRNA(Cys) + 0.502 L-Glutaminyl-tRNA(Gln) + 0.5465 L-Glutamyl-tRNA(Glu) + 0.6663 Glycyl-tRNA(Gly) + 18.0398 GTP C10H12N5O14P3 + 27.0597 H2O H2O + 0.1679 L-Histidyl-tRNA(His) + 0.5665 L-Isoleucyl-tRNA(Ile) + 1.0294 L-Leucyl-tRNA(Leu) + 0.3777 L-Lysine-tRNA (Lys) + 0.177 L-Methionyl-tRNA (Met) + 0.3622 L-Phenylalanyl-tRNA(Phe) + 0.463 L-Prolyl-tRNA(Pro) + 0.5238 L-Seryl-tRNA(Ser) + 0.4957 L-Threonyl-tRNA(Thr) + 0.1398 L-Tryptophanyl-tRNA(Trp) + 0.2633 L-Tyrosyl-tRNA(Tyr) + 0.6082 L-Valyl-tRNA(Val)
